Curated chemical-gene interactions, Comparative Toxicogenomics Database
Organism: Oryctolagus cuniculus

The compound affects the activity of protein:
- AGT (PMID 12494280)

The compound results in decreased activity of protein:
- EDN1 (PMID 12605241)

The compound results in increased expression of mRNA:
- NOS1 (PMID 18441251)

Compound: Y 27632 (MeSH C108830)
